Pathway figure: Exploring major signaling cascades in melanomagenesis: a rationale route for targetted skin cancer therapy
Paper: Exploring major signaling cascades in melanomagenesis: a rationale route for targetted skin cancer therapy. Paola M. Dantonio, et al. Biosci Rep. 2018 Oct 31;38(5):BSR20180511. PMC6167501, F6
Automatic matches of the figure's words to Homo sapiens gene names (unchecked): CISH, TYK2, JAK1, STAT5A, SOCS1, JAK2, STAT4, STAT6, STAT5B, JAK3, STAT3, STAT1, STAT2

Caption: Upon ligand stimulation, JAK-binding receptors aggregate in the plasmatic membrane forming dimers and bringing JAKs into close proximity. This allows JAKs to be trans-phosphorylated and further phosphorylate the receptor itself. The phosphorylated receptor is a docking site to STATs, which are also phosphorylated and activated by JAKs. Phosphorylated STATs (p-STATs) form dimers with other p-STATs, becoming active and able to translocate into the nucleus, where they stimulate gene transcription. The JAK-STAT pathway is then an effective way to communicate extracellular signals directly to the nucleus without the need of second messengers. This cascade may be regulated by SOCS, which blocks JAK kinase activity and also by PIAS that deactivate the STAT dimer. In melanoma context, there is a balanced overexpression of STAT1, STAT3, and STAT5. On the other hand, there is SOCS1 silencing in melanoma cells, which constitutes a potential biomarker for the disease.
